Pathway figure: Activation of JNK by proinflammatory cytokines TNFA and IL-17 leading to autoimmune arthritis
Paper: Activation of c-Jun N-Terminal Kinase, a Potential Therapeutic Target in Autoimmune Arthritis. Benjamin Lai, et al. Cells. 2020 Nov;9(11):2466. PMC7696795, F1
Automatic matches of the figure's words to Homo sapiens gene names (unchecked): TRAF6, TRAF2, TRADD

Caption: Activation of JNK by proinflammatory cytokines TNF-α and IL-17 leading to autoimmune arthritis. Binding of proinflammatory cytokine TNF-α or IL-17 to its receptor induces activation of JNK-AP-1 leading to autoimmune arthritis. Along the signaling pathways, many adaptors and kinases are involved. The sequences of activation are indicated with arrows. The TNF-α- and IL-17-mediated signaling pathways are shown in red color and green color, respectively. The common pathway shared by both TNF-α and IL-17 signals is illustrated in black color. Abbreviations: TNF-α, tumor necrosis factor-alpha; TNF-αR, TNF-α receptor; IL-17, interleukin-17; TNFR1, TNF receptor 1; TRADD, TNFR1-associated DD protein; RIPK1, receptor interacting serine/threonine-protein kinase 1; GCK, germinal center kinase; HPK, hematopoietic progenitor kinase; HGK, HPK1/GCK-like kinase; GLK, GCK-like kinase; ACT1, also known as CIKS (connection to inhibitor of κB (IκB) kinase and stress-activated protein kinases); HGK, HPK/GCK-like kinase; PKC-θ, protein kinase C-θ; TRAF2, TNFR-associated factor; TAK1, transforming growth factor-beta (TGF-β)-activated kinase 1; ASK1, apoptosis signal-regulating kinase 1; TPL2, tumor progression locus 2; MAPK4K, MAP kinase kinase kinase kinase; MAPK3K, MAP kinase kinase kinase; MAP2K, MAP kinase kinase; MAPK, mitogen-activated protein kinase; ERK, extracellular signal-regulated kinase; MEKK1, MAPK/ERK kinase kinase 1; MKK, mitogen-activated protein kinase kinase; AP-1, activator protein-1; JNK: c-Jun N-terminal Kinase.
